Relations of Homo sapiens N(2)-phenylacetyl-L-glutaminate in Recon X, through Pathway Commons
These relations were computed from reaction records, so a cited paper may support only one of the underlying steps.

N(2)-phenylacetyl-L-glutaminate is produced from L-glutamine; phenylacetyl-CoA(4-) [PMID 931988].